One subsystem of Ankrah2021 - Genome scale metabolic model of Drosophila gut microbe Lactobacillus plantarum (BioModels MODEL2002040006), a genome-scale metabolic model of Lactiplantibacillus plantarum: 2 reactions and 2 genes.

1. Sulfate adenylyltransferase, EC 2.7.7.4
   ATP + H+ + Sulfate => Adenosine 5'-phosphosulfate + Diphosphate  (cytoplasm)
   Genes: LpDm1_0059

2. Adenylyl-sulfate kinase, EC 2.7.1.25
   Adenosine 5'-phosphosulfate + ATP => ADP + H+ + 3'-Phosphoadenylyl sulfate  (cytoplasm)
   Genes: LpDm1_0058

Subsystem: Sulfate assimilation